TPP regulon
Sphingopyxis alaskensis RB2256, RegPrecise 3

Biological process: Thiamine biosynthesis
Effector: Thiamine pyrophosphate
Regulator family: RF00059
Regulog: TPP - Sphingomonadales
Regulator type: RNA regulatory element
Size: 1 genes in 1 operons
Method: comparative genomics reconstruction; positions are relative to the first gene's start codon

Regulated operons:
- thiC. Element: CTCCATCCCCGGGGA... at -167 (score 70.6). Genes: thiC (Sala_2370): Thiamin biosynthesis protein ThiC.
